# Intrahepatic cholestasis of pregnancy
KEGG disease H02193
Also called: Obstetric cholestasis
Category: Digestive system disease

Intrahepatic cholestasis of pregnancy (ICP), also called obstetric cholestasis, is the most common pregnancy-specific liver disease. Classic symptoms include generalized pruritus that commonly includes the palms and soles, and biochemical evidence of elevated bile acids, with or without elevated liver function tests (LFTs). The etiology of ICP is influenced by a combination of genetic, endocrine, and environmental factors. Risk factors for ICP include multiple pregnancy, in vitro fertilization, advanced maternal age, history of prior affected pregnancy, positive family history, and hepatitis C infection.

Genes:
* (ICP1) ATP8B1 (ATPase phospholipid transporting 8B1)
* (ICP3) ABCB4 (ATP binding cassette subfamily B member 4)

Pathways:
* Bile secretion (hsa04976)

Classification:
* Human diseases in ICD-11 classification > 18 Pregnancy, childbirth or the puerperium > Certain specified maternal disorders predominantly related to pregnancy > JA65  Maternal care for other conditions predominantly related to pregnancy

Cross-references:
* ICD-11: JA65.0
* MeSH: D002780
* OMIM: 147480 614972

References:
* Wood AM et al. Intrahepatic Cholestasis of Pregnancy: A Review of Diagnosis and Management. Obstet Gynecol Surv 73:103-109 (2018) doi:10.1097/OGX.0000000000000524
* McIlvride S et al. Bile acids and gestation. Mol Aspects Med 56:90-100 (2017) doi:10.1016/j.mam.2017.05.003
* Ovadia C and Williamson C. Intrahepatic cholestasis of pregnancy: Recent advances. Clin Dermatol 34:327-34 (2016) doi:10.1016/j.clindermatol.2016.02.004
* Mullenbach R et al. ATP8B1 mutations in British cases with intrahepatic cholestasis of pregnancy. Gut 54:829-34 (2005) doi:10.1136/gut.2004.058115
* de Vree JM et al. Mutations in the MDR3 gene cause progressive familial intrahepatic cholestasis. Proc Natl Acad Sci U S A 95:282-7 (1998) PMID:9419367
